Subunit: SPC25
Organism: Homo sapiens

Complexes listed under this subunit:
- SPC24 x2, SPC25 x2 [PDB; PDB:2ve7]